CCNB1-CDK1-GADD45G-PCNA complex
Homo sapiens, CORUM

Synonyms: CDC2-PCNA-CCNB1-GADD45G complex
Functions: cell cycle
Cell line: H1299 cells; RKO cells
Purification: coimmunoprecipitation; far western blotting; pull down
Reference: PMID 12124778

Subunits (4):
- CCNB1 (cyclin B1): G2/mitotic-specific cyclin-B1
- CDK1 (cyclin dependent kinase 1): Cyclin-dependent kinase 1
- GADD45G (growth arrest and DNA damage inducible gamma): Growth arrest and DNA damage-inducible protein GADD45 gamma
- PCNA (proliferating cell nuclear antigen): Proliferating cell nuclear antigen
